Caption: Autophagy and the Cvt pathway in yeast. Morphological steps are schematically shown in autophagy and the Cvt pathway. Both pathways require the sequestration of cargo components within distinct double-membrane vesicles, whose formation is thought to occur at the PAS. Autophagy is induced by inactivation of Tor kinase under starvation conditions such as nitrogen depletion. Organelles and bulk cytoplasm are sequestered into a double-membrane autophagosome, which is 300-900 nm in diameter. The Cvt pathway is a biosynthetic process that delivers resident hydrolases including Ape1 to the vacuole in vegetative conditions. The Cvt vesicle (140-160 nm in diameter) enwraps specific cargos such as the prApe1 oligomer (Ape1 complex). The Ape1 complex is also sequestered specifically by autophagosomes under starvation conditions. Once completed, the double-membrane vesicles target to and fuse with the vacuole, and the single-membrane vesicles (autophagic or Cvt body) are released into the lumen. Subsequently, these vesicles are degraded, allowing maturation of prApe1 into the mature form (mApe1) by removal of its propeptide, and the degradation of the cytoplasm. Fluorescent images show that the cargo protein CFP-Ape1 localizes at the perivacuolar PAS (white arrowhead) marked by YFP-Atg8; the vacuole is labeled with FM 4-64 in the merged image. DIC, differential interference contrast
Paper: Autophagy: molecular machinery for self-eating. T Yorimitsu, et al. Cell Death Differ. ;12(Suppl 2):1542-1552. PMC1828868, F1
Pathway figure: Autophagy and the Cvt pathway in yeast
